A KEGG ortholog group

Name of this ortholog: eff-1
KEGG ortholog K24617
Symbol: EFF-1

Genes in model organisms:
  Caenorhabditis elegans (nematode): eff-1
